Reaction: 2 Ascorbate radical + NADPH = NADP(+) + 2 L-ascorbate
Not balanced or not checked.
Compounds:
- Ascorbate radical (MNXM1106980; seedM:cpd00766)
- NADPH (MNXM738702; chebi:57783), C21H26N7O17P3, charge -4, SMILES NC(=O)C1=CN([C@@H]2O[C@H](COP(=O)([O-])OP(=O)([O-])OC[C@H]3O[C@@H](N4C=NC5=C4N=CN=C5N)[C@H](OP(=O)([O-])[O-])[C@@H]3O)[C@@H](O)[C@H]2O)C=CC1
- NADP(+) (MNXM5; chebi:58349), C21H25N7O17P3, charge -3, SMILES NC(=O)C1=CC=C[N+]([C@@H]2O[C@H](COP(=O)([O-])OP(=O)([O-])OC[C@H]3O[C@@H](N4C=NC5=C4N=CN=C5N)[C@H](OP(=O)([O-])[O-])[C@@H]3O)[C@@H](O)[C@H]2O)=C1
- L-ascorbate (MNXM727871; chebi:38290), C6H7O6, charge -1, SMILES O=C1O[C@H]([C@@H](O)CO)C([O-])=C1O

The same reaction in each source database:
- ModelSEED: NADPH + 3 H+ + 2 Ascorbate radical = NADP + 2 L-Ascorbate

Names: monodehydroascorbate reductase (NADPH); RXN-3522.c; RXN-3522.m; RXN-3522; rxn1134_p; rxn1134_x; monodehydroascorbate reductase (NADH)
EC numbers: 1.6.5.-; 1.6.5.4 (monodehydroascorbate reductase (NADH))
Source identifiers: ModelSEED rxn23859, ModelSEED rxn28273, ModelSEED rxn31802, ModelSEED rxn31814
MetaNetX MNXR176777
